Events in order:
1. Molecular initiating event: Inhibition, Chitobiase [molecular level]
2. Key event: Decrease, Digestion of old cuticle [organ level]
3. Key event: Increase, Premature molting [individual level]
4. Adverse outcome: Increase, Mortality [individual level]

Causal links:
- Inhibition, Chitobiase leads to Decrease, Digestion of old cuticle (adjacent, evidence moderate, quantitative understanding low)
- Decrease, Digestion of old cuticle leads to Increase, Premature molting (adjacent, evidence moderate, quantitative understanding low)
- Increase, Premature molting leads to Increase, Mortality (adjacent, evidence moderate, quantitative understanding low)

Name: Chitobiase inhibition leading to mortality
Adverse outcome pathway 359, AOP-Wiki
OECD status: Under Development

Regulatory relevance (Increase, Mortality):
The Adverse Outcome is highly significant from a regulatory point of view. It is employed as regulatory endpoint in most studies assessing the toxicity of stressors.